Left side:
- (3R)-hydroxytetradecanoyl-CoA [(R)-3-hydroxytetradecanoyl-CoA(4−)]: CHEBI:74277; formula C35H58N7O18P3S, charge -4; SMILES CCCCCCCCCCC[C@@H](O)CC(=O)SCCNC(=O)CCNC(=O)[C@H](O)C(C)(C)COP(=O)([O-])OP(=O)([O-])OC[C@H]1O[C@@H](n2cnc3c(N)ncnc32)[C@H](O)[C@@H]1OP(=O)([O-])[O-]
- NAD(+) [NAD(1−)]: CHEBI:57540; formula C21H26N7O14P2, charge -1; SMILES NC(=O)c1ccc[n+]([C@@H]2O[C@H](COP(=O)([O-])OP(=O)([O-])OC[C@H]3O[C@@H](n4cnc5c(N)ncnc54)[C@H](O)[C@@H]3O)[C@@H](O)[C@H]2O)c1
Right side:
- 3-oxotetradecanoyl-CoA [3-oxotetradecanoyl-CoA(4−)]: CHEBI:62543; formula C35H56N7O18P3S, charge -4; SMILES CCCCCCCCCCCC(=O)CC(=O)SCCNC(=O)CCNC(=O)[C@H](O)C(C)(C)COP(=O)([O-])OP(=O)([O-])OC[C@H]1O[C@@H](n2cnc3c(N)ncnc32)[C@H](O)[C@@H]1OP(=O)([O-])[O-]
- NADH [NADH(2−)]: CHEBI:57945; formula C21H27N7O14P2, charge -2; SMILES NC(=O)C1=CN([C@@H]2O[C@H](COP(=O)([O-])OP(=O)([O-])OC[C@H]3O[C@@H](n4cnc5c(N)ncnc54)[C@H](O)[C@@H]3O)[C@@H](O)[C@H]2O)C=CC1
- H(+) [hydron]: CHEBI:15378; formula H, charge 1; SMILES [H+]
Reaction SMILES (left to right): CCCCCCCCCCC[C@@H](O)CC(=O)SCCNC(=O)CCNC(=O)[C@H](O)C(C)(C)COP(=O)([O-])OP(=O)([O-])OC[C@H]1O[C@@H](N2C=NC3=C2N=CN=C3N)[C@H](O)[C@@H]1OP(=O)([O-])[O-].NC(=O)C1=CC=C[N+]([C@@H]2O[C@H](COP(=O)([O-])OP(=O)([O-])OC[C@H]3O[C@@H](N4C=NC5=C4N=CN=C5N)[C@H](O)[C@@H]3O)[C@@H](O)[C@H]2O)=C1>>CCCCCCCCCCCC(=O)CC(=O)SCCNC(=O)CCNC(=O)[C@H](O)C(C)(C)COP(=O)([O-])OP(=O)([O-])OC[C@H]1O[C@@H](N2C=NC3=C2N=CN=C3N)[C@H](O)[C@@H]1OP(=O)([O-])[O-].NC(=O)C1=CN([C@@H]2O[C@H](COP(=O)([O-])OP(=O)([O-])OC[C@H]3O[C@@H](N4C=NC5=C4N=CN=C5N)[C@H](O)[C@@H]3O)[C@@H](O)[C@H]2O)C=CC1.[H+]
Status: approved, chemically balanced.

Enzymes curated in Swiss-Prot (3 proteins, 3 organisms):
- Homo sapiens (Human): HSD17B4, Peroxisomal multifunctional enzyme type 2 (P51659; physiological direction left-to-right; curator inference; PMID:15060085)
- Mus musculus (Mouse): Hsd17b4, Peroxisomal multifunctional enzyme type 2 (P51660; physiological direction left-to-right; by similarity)
- Rattus norvegicus (Rat): Hsd17b4, Peroxisomal multifunctional enzyme type 2 (P97852; physiological direction left-to-right; by similarity)

These participants make up RHEA:78667: (3R)-hydroxytetradecanoyl-CoA + NAD(+) = 3-oxotetradecanoyl-CoA + NADH + H(+)
Gene Ontology function: GO:0106386 (3R)-3-hydroxyacyl-CoA dehydrogenase (NAD+) activity
Specific form of: a long-chain (3R)-hydroxyacyl-CoA + NAD(+) = a long-chain 3-oxo-fatty acyl-CoA + NADH + H(+) (RHEA:78935)
